Acetic-Esters (cpd22293) in ModelSEED biochemistry

formula C2H3O2R, charge 0; SMILES *OC(C)=O

MetaCyc Acetic-Esters

Formed in:
- Acetyl-CoA + Alcohols <=> CoA + Acetic-Esters (rxn19097, EC 2.3.1.84)
Consumed in:
- H2O + Acetic-Esters <=> Acetate + H+ + Alcohols (rxn19032, EC 3.1.1.6)